Compound: Papyriferic acid
KEGG compound C08632

Properties:
- Formula: C35H56O8
- Exact mass: 604.3975
- Mol weight: 604.81

Classification:
- Phytochemical compounds > Terpenoids > Triterpenoids (C30) > Dammarenes

Cross-references:
- CAS: 78782-15-7
- PubChem: 10825
- KNApSAcK: C00003752
- NIKKAJI: J413.548B
